Curated chemical-gene interactions, Comparative Toxicogenomics Database
Organism: Mustela putorius furo

Effects on cell and tissue processes:
- the compound results in decreased chloride transport, in Neocortex (PMID 30953440)
- the compound affects neuron migration, in Neocortex (PMID 30953440)

Compound: N-(4-methylthiazol-2-yl)-2-(6-phenylpyridazin-3-ylthio)acetamide (MeSH C572191)
